Molecular mechanisms by which phloretin mitigates cancer cachexia-induced skeletal muscle wasting
Phloretin Attenuates Cancer Cachexia-Induced Skeletal Muscle Wasting Associated with the Modulation of STAT3 Signaling. Kai Lin, et al. Biomedicines. 2026 May;14(5). PMC13204840, F6

Schematic representation of the molecular mechanisms by which phloretin mitigates cancer cachexia-induced skeletal muscle wasting. Tumor-derived inflammatory cytokines (e.g., IL-6, TNF-α) trigger the phosphorylation and activation of STAT3 in skeletal muscle cells. Activated STAT3 upregulates the transcription of muscle-specific E3 ubiquitin ligases, Trim63 (MuRF-1) and Fbxo32 (Atrogin-1). This subsequently hyperactivates both the ubiquitin–proteasome pathway (UPP) and the autophagy–lysosomal pathway (ALP), leading to massive protein degradation and muscle atrophy. Phloretin treatment effectively inhibits the phosphorylation of STAT3, suppressing the downstream expression of MuRF-1 and Atrogin-1. Consequently, the aberrant activation of UPP and ALP is downregulated, ultimately alleviating cancer cachexia-induced skeletal muscle wasting

Automatic matches of the figure's words to Homo sapiens gene names (unchecked): TNF, STAT3, TRIM63
Automatic matches of the figure's words to Mus musculus gene names (unchecked): oh, Tnf, Stat3, Trim63, alp
